APOBEC2
Organism: Homo sapiens
Identifier: Q9Y235
Protein name: C->U-editing enzyme APOBEC-2

Regulation collected from pathway and interaction resources:
- Signalling regulators without a cited paper, each activates APOBEC2: TNF [Wang]
- AR (Androgen receptor) regulates transcription of APOBEC2 [HTRIdb; PMID 20610535]
- hsa-miR-122* targets the mRNA of APOBEC2 [miRTarBase; PMID 31485598]
- Binding partners, no direction known: APOBEC2 [DIP, HINT; PMID 17187054]

Intercellular roles and location: intracellular